Activation, TGF-beta pathway leads to Reproductive failure
Key event relationship 1370, AOP-Wiki
Upstream event: Activation, TGF-beta pathway
Downstream event: Reproductive failure

Part of:
- Janus kinase (JAK)/Signal transducer and activator of transcription (STAT) and Transforming growth factor (TGF)-beta pathways activation leading to reproductive failure (AOP 208)